Sodium/proline symporter (putP, b1015, UniProt P07117); also called Proline permease, Propionate transporter

Organism: Escherichia coli K-12 MG1655
Location: Cell inner membrane; Multi-pass membrane protein
General function: Involved in proline:sodium symporter activity
Specific function: Catalyzes the sodium-dependent uptake of extracellular L-proline. This protein is also capable of using lithium as the transport cation. Also catalyzes the uptake of propionate

Metabolites
L-Proline; Lithium; Propionic acid; Sodium

Gene Ontology
Component: cell part; integral to membrane; intrinsic to membrane; membrane; membrane part
Function: alkali metal ion binding; binding; cation binding; ion binding; metal ion binding; organic acid transmembrane transporter activity; organic acid:sodium symporter activity; proline:sodium symporter activity; sodium ion binding; sodium:amino acid symporter activity; substrate-specific transmembrane transporter activity; transmembrane transporter activity; transporter activity
Process: amine transport; amino acid transport; cation transport; establishment of localization; ion transport; monovalent inorganic cation transport; neutral amino acid transport; proline transport; sodium ion transport; transmembrane transport; transport

References
PMID 9278503, PMID 15919996, PMID 1567896, PMID 16738553, PMID 3325781, PMID 3302614, PMID 1400239, PMID 3053649, PMID 8905232, PMID 17088549, PMID 16079137, PMID 3053687, PMID 8119910